BIBX 1382BS
Homo sapiens, Comparative Toxicogenomics Database, MeSH C423062

BIBX 1382BS affects the activity of protein:
- TP53 (PMID 35435491)

BIBX 1382BS metabolite affects the activity of protein:
- TP53 (PMID 35435491)
